Caption: In cold exposure, hepatic glycogen and glucose are thought to be used in the pentose phosphate pathway for NADPH supply rather than in energy production through glycolysis. This mechanism suppresses oxidative stress derived from iron accumulation caused by hepatic erythrocyte degradation. Abbreviations for the substrate and enzymes are shown in .
Paper: Significant modulation of the hepatic proteome induced by exposure to low temperature in Xenopus laevis. Kazumichi Nagasawa, et al. Biol Open. 2013 Oct 15;2(10):1057-1069. PMC3798189, F9
Pathway figure: Schematic models of the early response to cold exposure in the liver of X
